EC 3.4.22.29: picornain 2A (BRENDA) (part 1 of 4)

Protein in Human rhinovirus sp.: studied in [Kräusslich 1988, Glaser 2000, Voss 1995, Bovee 1998, Gradi 2003, Petersen 1999, Sarkany 2000, Sommergruber 1997, Wang 1997]; serotypes 2; serotypes 14 [Bazan 1988, Yu 1992]; serotypes 2; serotypes 2 (HRV 2) [Skern 1994]; serotypes 2 [Sommergruber 1992, Liebig 1993, Lamphear 1993, Sommergruber 1994a, Sommergruber 1994b, Glaser 2003, Seipelt 2000]; serotypes 14 [Wang 1998]; serotype 14 [Sousa 2006]
Natural substrates and products in Human rhinovirus sp.: eukaryotic translation initiation factor 4F p220 subunit + H2O -> ? (turns off host-cell protein synthesis) [Kräusslich 1988]; poliovirus polypeptide + H2O -> ? (involved in primary processing of poliovirus) [Yu 1992]; eukaryotic translation initiation factor 4F p220 subunit + H2O -> ? (involved in shut-off in translation of cellular mRNAs upon viral infection, induces cleavage of eukaryotic initiation factor (eIF)4gamma component (i.e. p220) of eIF-4, formerly eIF-4F) [Liebig 1993, Lamphear 1993]; cytokeratin 8 + H2O -> ? (the cleavage results in removal of 14 amino acids from the N-terminal head domain of cytokeratin 8. Cleavage occurs late in the infection cycle at the time of the onset of the cytopathic effect) [Seipelt 2000]
Substrates and products in Human rhinovirus sp.: cleavage specificity [Kräusslich 1988, Skern 1994, Sommergruber 1994b]; the primary cleavage in cardio- and aphthovirus occurs between 2A and 2B (cleavage site: Gly-Pro in-Asn-Pro-Gly-Pro-) [Kräusslich 1988, Skern 1994]; enzyme is active both as structural element of a precursor and as mature protein [Kräusslich 1988]; P1/P2 precursor polypeptide + H2O -> poliovirus 1C'D polypeptide + proteinase 2Apro (from poliovirus) [Kräusslich 1988, Yu 1992]; P1/P2 precursor polypeptide + H2O -> poliovirus 1C'D polypeptide + proteinase 2Apro (from rhinovirus, cleaves P1/P2 junction) [Kräusslich 1988]; picornavirus polyprotein + H2O -> hydrolyzed picornavirus polyprotein (immediately after protease 2A has been synthesized the Tyr-Gly pair between P1 and P2 of the nascent rhinovirus or enterovirus chain is cleaved intramolecularly) [Kräusslich 1988, Skern 1994]; picornavirus polyprotein + H2O -> hydrolyzed picornavirus polyprotein (cleaves intermolecularly at a second site in the 3D protein between 3C' and 3D') [Kräusslich 1988, Skern 1994]; picornavirus polyprotein + H2O -> hydrolyzed picornavirus polyprotein (cleaves Tyr-Gly pairs in both Thr-Tyr-Gly sequences of poliovirus polyprotein, cleaves Thr-Gly in Thr-Thr-Gly (serotype B1) or Asn-Thr-Gly (serotype B3) of coxsackievirus polyprotein, cleaves Ala-Gly in Thr-Ala-Gly (HRV 2), Tyr-Gly in Ser-Tyr-Gly (HRV 14) and Val-Gly in Asn-Val-Gly (HRV 89) in rhinovirus polyproteins) [Kräusslich 1988]; eIF4G + H2O efficient cleavage; products: (not stated) [Glaser 2000]; picornavirus polyprotein + H2O -> hydrolyzed picornavirus polyprotein (cleavage between C-terminus of VP1 and N-terminus of picornain 2A) [Skern 1994]; Thr-Arg-Pro-Ile-Ile-Thr-Thr-Ala-Gly-Pro-Ser-Asp-Met-Val-Tyr + H2O -> ? [Skern 1994]; picornavirus polyprotein + H2O -> hydrolyzed picornavirus polyprotein [Yu 1992]; Arg-Arg-Asn-Thr-Gly-Pro-Ser-Asp-Met-Tyr-Val-His + H2O -> Arg-Arg-Asn-Thr-Ile-Thr-Thr-Ala + Gly-Pro-Ser-Asp-Met-Tyr-Val-His (peptide derived from poliovirus type 1 polyprotein, poor substrate) [Sommergruber 1992]; Arg-Pro-Ile-Ile-Thr-Thr-Ala-Gly-Pro-Ser-Asp-Met-Tyr-Val-His + H2O -> Arg-Pro-Ile-Ile-Thr-Thr-Ala + Gly-Pro-Ser-Asp-Met-Tyr-Val-His (i.e. synthetic peptide P7-P8', hydrolyzed with about the same relative efficiency compared to P8-P8') [Sommergruber 1992]; Glu-Arg-Ala-Ser-Ile-Ile-Thr-Thr-Ala-Gly-Pro-Ser-Asp-Met-Tyr-Val-His + H2O -> Glu-Arg-Ala-Ser-Ile-Ile-Thr-Thr-Ala + Gly-Pro-Ser-Asp-Met-Tyr-Val-His (peptide derived from poliovirus type 1 polyprotein) [Sommergruber 1992]
Substrates and products in Human rhinovirus sp.: Ile-Ile-Thr-Thr-Ala-Gly-Pro-Ser-Asp-Met-Tyr-Val-His + H2O -> Ile-Ile-Thr-Thr-Ala + Gly-Pro-Ser-Asp-Met-Tyr-Val-His (i.e. synthetic peptide P5-P8', poor substrate) [Sommergruber 1992]; Ile-Thr-Thr-Ala-Gly-Pro-Ser-Asp-Met-Tyr-Val-His + H2O -> Ile-Thr-Thr-Ala + Gly-Pro-Ser-Asp-Met-Tyr-Val-His (i.e. synthetic peptide P4-P8', poor substrate) [Sommergruber 1992]; modified pentadecameric peptides + H2O -> ? (i.e. synthetic P8-P7' peptides, intermolecular specificity, changes at P2 and P1' are highly deleterious) [Sommergruber 1992]; no hydrolysis of some modified pentadecameric synthetic peptides P8-P7'(overview), synthetic peptides P3-P8', Arg-Lys-Gly-Asp-Ile-Lys-Ser-Tyr-Gly-Ile-Gly-Pro-Arg-Tyr-Gly-Gly, Asn-Val-Arg-Ala-Val-Lys-Asn-Val-Gly-Pro-Ser-Asp-Met-Tyr-Val-His, Asp-Val-Phe-Thr-Asn-Val-Gly-Pro-Ser-Ser-Met-Phe-Val-His [Sommergruber 1992, Sommergruber 1994b]; synthetic peptides with replacements of P1 or P1' residues with epsilon-amino caproic acid or statine [Sommergruber 1992]; Pro-Arg-Ala-Ser-Met-Lys-Thr-Val-Gly-Pro-Ser-Asp-Met-Tyr-Val-His + H2O -> Pro-Arg-Ala-Ser-Met-Lys-Thr-Val + Gly-Pro-Ser-Asp-Met-Tyr-Val-His (poor substrate) [Sommergruber 1992]; Pro-Arg-Glu-Asn-Gly-Pro-Ser-Asp-Met-Tyr-Val-His + H2O -> Pro-Arg-Glu-Asn-Ile-Thr-Thr-Ala + Gly-Pro-Ser-Asp-Met-Tyr-Val-His (peptide derived from poliovirus type 1 polyprotein, poor substrate) [Sommergruber 1992]; Pro-Ile-Ile-Thr-Thr-Ala-Gly-Pro-Ser-Asp-Met + H2O -> Pro-Ile-Ile-Thr-Thr-Ala + Gly-Pro-Ser-Asp-Met (i.e. synthetic peptide P6-P5', hydrolyzed with 42% relative efficiency compared to P8-P8') [Sommergruber 1992]; Pro-Ile-Ile-Thr-Thr-Ala-Gly-Pro-Ser-Asp-Met-Tyr + H2O -> Pro-Ile-Ile-Thr-Thr-Ala + Gly-Pro-Ser-Asp-Met-Tyr (i.e. synthetic peptide P6-P6', hydrolyzed with 45% relative efficiency compared to P8-P8', smallest cleavable symmetric peptide) [Sommergruber 1992]; Pro-Ile-Ile-Thr-Thr-Ala-Gly-Pro-Ser-Asp-Met-Tyr-Val + H2O -> Pro-Ile-Ile-Thr-Thr-Ala + Gly-Pro-Ser-Asp-Met-Tyr-Val (i.e. synthetic peptide P6-P7', hydrolyzed with 55% relative efficiency compared to P8-P8') [Sommergruber 1992]; Pro-Ile-Ile-Thr-Thr-Ala-Gly-Pro-Ser-Asp-Met-Tyr-Val-His + H2O -> Pro-Ile-Ile-Thr-Thr-Ala + Gly-Pro-Ser-Asp-Met-Tyr-Val-His (i.e. synthetic peptide P6-P8') [Sommergruber 1992]; Pro-Ile-Ile-Thr-Thr-Ala-Gly-Pro-Ser-Asp-Met-Tyr-Val-His + H2O -> Pro-Ile-Ile-Thr-Thr-Ala + Gly-Pro-Ser-Asp-Met-Tyr-Val-His (hydrolyzed with 70% relative efficiency compared to P8-P8') [Sommergruber 1992]
Substrates and products in Human rhinovirus sp.: Ser-Arg-Ala-Ile-Ile-Thr-Thr-Ala-Gly-Pro-Ser-Asp-Met-Tyr-Val-His + H2O -> Ser-Arg-Ala-Ile-Ile-Thr-Thr-Ala + Gly-Pro-Ser-Asp-Met-Tyr-Val-His (peptide derived from poliovirus type 1 polyprotein) [Sommergruber 1992]; Ser-Thr-Lys-Asp-Ile-Thr-Thr-Tyr-Gly-Phe-Gly-His-Gln-Asn-Lys-Ala + H2O -> Ser-Thr-Lys-Asp-Ile-Thr-Thr-Tyr + Glys-Phe-Gly-His-Gln-Asn-Lys-Ala (poor substrate) [Sommergruber 1992]; Thr-Arg-Pro-Ile-Ile-Thr-Thr-Ala-Gly + H2O -> Thr-Arg-Pro-Ile-Ile-Thr-Thr-Ala + glycine (i.e. synthetic peptide P8-P1', poor substrate, smallest cleavable asymmetric peptide) [Sommergruber 1992]; Thr-Arg-Pro-Ile-Ile-Thr-Thr-Ala-Gly-Pro + H2O -> Thr-Arg-Pro-Ile-Ile-Thr-Thr-Ala + Gly-Pro (i.e. synthetic peptide P8-P2', hydrolyzed with about the same relative efficiency as P8-P8') [Sommergruber 1992]; Thr-Arg-Pro-Ile-Ile-Thr-Thr-Ala-Gly-Pro-Ser-Asp + H2O -> Thr-Arg-Pro-Ile-Ile-Thr-Thr-Ala + Gly-Pro-Ser-Asp (i.e. peptide P8-P4') [Sommergruber 1992]; Thr-Arg-Pro-Ile-Ile-Thr-Thr-Ala-Gly-Pro-Ser-Asp-Met + H2O -> Thr-Arg-Pro-Ile-Ile-Thr-Thr-Ala + Gly-Pro-Ser-Asp-Met (i.e. peptide P8-P5') [Sommergruber 1992]; Thr-Arg-Pro-Ile-Ile-Thr-Thr-Ala-Gly-Pro-Ser-Asp-Met-Tyr + H2O -> Thr-Arg-Pro-Ile-Ile-Thr-Thr-Ala + Gly-Pro-Ser-Asp-Met-Tyr (i.e. synthetic peptide P8-6') [Sommergruber 1992]; Thr-Arg-Pro-Ile-Ile-Thr-Thr-Ala-Gly-Pro-Ser-Asp-Met-Tyr-Val + H2O -> Thr-Arg-Pro-Ile-Ile-Thr-Thr-Ala + Gly-Pro-Ser-Asp-Met-Tyr-Val (i.e. synthetic peptide P8-7') [Sommergruber 1992]; Thr-Arg-Pro-Ile-Ile-Thr-Thr-Ala-Gly-Pro-Ser-Asp-Met-Tyr-Val-His + H2O -> Thr-Arg-Pro-Ile-Ile-Thr-Thr-Ala + Gly-Pro-Ser-Asp-Met-Tyr-Val-His (i.e. synthetic peptide P8-P8') [Sommergruber 1992]; eukaryotic translation initiation factor 4F p220 subunit + H2O -> protein CPa + protein CPb (in vitro) [Liebig 1993, Lamphear 1993]; eukaryotic translation initiation factor 4F p220 subunit + H2O -> protein CPa + protein CPb (i.e. (eIF)-4Fgamma) [Liebig 1993, Lamphear 1993]; eukaryotic translation initiation factor 4F p220 subunit + H2O -> protein CPa + protein CPb (from HeLa cell extracts) [Liebig 1993]; eukaryotic translation initiation factor 4F p220 subunit + H2O -> protein CPa + protein CPb (from rabbit) [Liebig 1993, Lamphear 1993]; Thr-Arg-Pro-Ile-Ile-Thr-Thr-Ala-Gly-Pro-Ser-Asp-Met-Tyr-Val-His + H2O -> Thr-Arg-Pro-Ile-Ile-Thr-Thr-Ala + Gly-Pro-Ser-Asp-Met-Tyr-Val-His [Liebig 1993, Sommergruber 1994a]; eukaryotic translation initiation factor 4F p220 subunit + H2O -> protein CPa + protein CPb (mapping of cleavage site) [Lamphear 1993]
Substrates and products in Human rhinovirus sp.: eukaryotic translation initiation factor 4F p220 subunit + H2O -> protein CPa + protein CPb (cleavage site: Arg486-Gly (rabbit), Arg485-Gly (human)) [Lamphear 1993]; eukaryotic translation initiation factor 4F p220 subunit + H2O -> protein CPa + protein CPb (in vivo) [Lamphear 1993]; oligopeptides corresponding to cleavage sites of human rhinovirus + H2O -> ? [Sommergruber 1994b]; oligopeptides corresponding to cleavage sites of poliovirus type 1 + H2O -> ? [Sommergruber 1994b]; oligopeptides derived from eIF-4gamma + H2O -> ? (human rhinovirus, common cleavage site: Ala-Gly) [Sommergruber 1994b]; Pro-Ile-Ile-Thr-Thr-Ala-Gly-Pro-Ser-Asp-Met-Tyr-Val-His + H2O -> Pro-Ile-Ile-Thr-Thr-Ala + Gly-Pro-Ser-Asp-Met-Tyr-Val-His [Sommergruber 1994b]; Thr-Arg-Pro-Ile-Ile-Thr-Thr-Ala-Gly-Pro-Ser-Asp-Met-Tyr-Val-His + H2O -> Thr-Arg-Pro-Ile-Ile-Thr-Thr-Ala + Gly-Pro-Ser-Asp-Met-Tyr-Val-His (best substrate for rhinovirus enzyme) [Sommergruber 1994b]; eIF4G + H2O -> ? (cleavage reactions utilizing recombinant eIF4G containing a G486E substitution at the cleavage site results in drastically reduced clevage activity) [Bovee 1998]; eIF4G + H2O -> ? (self-processing is prerequisite for eIF4GI cleavage) [Glaser 2003]; eIF4G + H2O cleavage site: PLLNV699-/-GSR; products: (not stated) [Gradi 2003]; the active site of the enzyme consists of a catalytic triad formed by His18, Asp35 and Cys106 [Petersen 1999]; 2-aminobenzoic acid-Arg-Pro-Ile-Ile-Thr-Thr-Ala-Gly-Pro-Ser-Phe(NO2)-Ala-OH + H2O -> ? [Sarkany 2000]; the enzyme displays a charged aspartic acid, which may significantly influence the interaction between the thiol and imidazole groups [Sarkany 2000]; cytokeratin 8 + H2O -> ? (the cleavage results in removal of 14 amino acids from the N-terminal head domain of cytokeratin 8) [Seipelt 2000]; KSYKVSTSGPRAFSSR + H2O -> KSYKVSTS + GPRAFSSR [Seipelt 2000]; eIF4G + H2O -> ? [Sommergruber 1997]; residues Gly123, Gly124, Thr121 and Cys101 are proposed to be involved in the architecture of the substrate binding pocket and to provide the correct environment for the catalytic triad of His18, Asp35, and Cys106. Residues Tyr85 and Tyr86 are thought to participate in substrate recognition [Sommergruber 1997]; TRPIITTAGPSDMYV + H2O -> TRPIITTA + GPSDMYV [Sommergruber 1997]; TRPIITTA-p-nitroanilide + H2O -> TRPIITTA + p-nitroaniline [Wang 1997]; DIKSYGLGPRYGG + H2O -> DIKSY + GLGPRYGG [Wang 1998]; GRTTLST-(3-nitrotyrosine)-GPPR-(lysine anthranilide)-Y + H2O -> GRTTLST-(3-nitrotyrosine) + GPPR-(lysine anthranilide)-Y [Wang 1998]
Substrates and products in Human rhinovirus sp.: RKGDIKS-(3-nitrotyrosine)-GPGP-(lysine-anthranilide)-Y + H2O -> RKGDIKS-(3-nitrotyrosine) + GPGP-(lysine-anthranilide)-Y [Wang 1998]; RKGDIKSY-p-nitroanilide + H2O -> RKGDIKSY + p-nitroaniline [Wang 1998]; RKGDIKSYG + H2O -> RKGDIKSY + glycine [Wang 1998]; RKGDIKSYGLGPR + H2O -> RKGDIKSY + GLGPR [Wang 1998]; RKGDIKSYGLGPRYGG + H2O -> RKGDIKSY + GLGPRYGG [Wang 1998]; RKGDIKT-(3-nitrotyrosine)-GPGP-(lysine-anthranilide)-Y + H2O -> RKGDIKT-(3-nitrotyrosine) + GPGP-(lysine-anthranilide)-Y [Wang 1998]; TRPIITT-(3-nitrotyrosine)-GPSD-(lysine-anthranilate)-Y + H2O -> TRPIITT-(3-nitrotyrosine) + GPSD-(lysine-anthranilate)-Y [Wang 1998]; eukaryotic translation initiation factor 4F p220 subunit + H2O -> protein CPa + protein CPb (the 2Apro cleavage site on eIF4GI is TLSTR*GPPR) [Sousa 2006]
Metals and ions in Human rhinovirus sp.: human rhinovirus HRV 2 enzyme is largely unaffected by ionic strength [Skern 1994]; NaCl (activation, 0.15-1.25 M) [Sommergruber 1992]; no activation by eukaryotic elongation initiation factor 3, eIF-3 [Lamphear 1993]; Zn2+ (Zn2+-depleted enzyme is reactivated by Zn2+, not Co2+ or Ni2+) [Sommergruber 1994a]; Zn2+ (Zn2+ is not involved in catalysis but is required for generation of an active enzyme) [Sommergruber 1994a]; Zn2+ (zinc-containing cysteine proteinase, atom emission spectroscopy: 1 mol/mol enzyme) [Sommergruber 1994a]; Zn2+ Zn2+-binding motif [Voss 1995]; Zn2+ no mechanistic involvement [Voss 1995]; Zn2+ (the enzyme contains a structurally important zinc ion) [Glaser 2003]; Zn2+ (a tightly bound Zn2+ is essential for stability of the enzyme, is tetrahedrally coordinated by three cysteine sulfurs and one histidine nitrogen) [Petersen 1999]; Zn2+ (the enzyme contains a tightly bound Zn2+ required for structural integrity) [Sommergruber 1997]; Zn2+ (the zinc-binding motif comprises Cys52, Cys54, Cys112 and His114) [Sommergruber 1997]
Inhibitors (-) in Human rhinovirus sp.: chymostatin [Skern 1994]; Elastinal [Skern 1994]; Hg2+ [Skern 1994]; iodoacetamide [Skern 1994]; no inhibition by trans-epoxysuccinyl-L-leucylamido(4-guanidino)-butane (i.e. E-64) [Skern 1994, Liebig 1993]; NEM [Skern 1994]; 1,10-phenanthroline [Yu 1992, Sommergruber 1992]; 3,4-dichloroisocoumarin [Sommergruber 1992]; antipain (eIF-4gamma as substrate in HeLa cell extracts; human rhinovirus) [Sommergruber 1992]; Ca2+ (50 mM, weak) [Sommergruber 1992]; chymostatin (eIF-4gamma as substrate in HeLa cell extracts; human rhinovirus) [Sommergruber 1992]; Co2+ (0.05 mM) [Sommergruber 1992]; Cu2+ (0.05 mM) [Sommergruber 1992]; EDTA (at high concentration) [Sommergruber 1992]; Elastinal (eIF-4gamma as substrate in HeLa cell extracts; human rhinovirus) [Sommergruber 1992]; Hg2+ (0.05 mM) [Sommergruber 1992]; iodoacetamide (strong) [Sommergruber 1992]; leupeptin (not) [Sommergruber 1992]; Mg2+ (50 mM, weak) [Sommergruber 1992]; Mn2+ (2 mM; weak) [Sommergruber 1992]; no inhibition by amastatin, bestatin, epiamastatin, foroxymithin, phosphoramidon, Nle-statine-Ala-statine and APMSF; no inhibition by trans-epoxysuccinyl-L-leucylamido(4-guanidino)-butane (i.e. E-64) [Sommergruber 1992]; NEM (strong) [Sommergruber 1992]; tosyl-L-leucine-chloromethyl ketone [Sommergruber 1992]; tosyl-L-phenylalanine-chloromethyl ketone (weak) [Sommergruber 1992]; Zn2+ (0.05 mM) [Sommergruber 1992]; antipain (human rhinovirus; peptide or eIF cleavage) [Liebig 1993]; chymostatin (human rhinovirus) [Liebig 1993]; Elastinal (human rhinovirus) [Liebig 1993]; metal-chelating agent [Sommergruber 1994a]; N,N,N',N'-tetrakis-(2-pyridylmethyl)-ethylenediamine (at 0.005 mM inhibitor, 50% self-processing and eIFGI cleavage are observed at 60 min, whereas the control shows 50% cleavage at 30 min and almost complete cleavage at 60 min) [Glaser 2003]; Aprotinin (0.015 mM, 23% inhibition) [Wang 1998]; Elastinal (0.1 mM, 68% inhibition) [Wang 1998]; iodoacetamide (1 mM, complete inhibition) [Wang 1998]; LY343813 (0.025 mM, 61% inhibition) [Wang 1998]; LY343814 (0.025 mM, 59% inhibition) [Wang 1998]; LY353350 (0.025 mM, 67% inhibition) [Wang 1998]; no inhibition by pepstatin [Wang 1998]; NEM (1 mM, complete inhibition) [Wang 1998]; tosyl-L-leucine-chloromethyl ketone (1 mM, complete inhibition) [Wang 1998]; benzyloxycarbonyl-Val-Ala-Asp (OMe)-fluoromethyl ketone [Sousa 2006]; benzyloxycarbonyl-Val-Ala-Met-fluoromethyl ketone [Sousa 2006]
KM in Human rhinovirus sp.: 0.5 mM for Thr-Arg-Pro-Ile-Ile-Thr-Thr-Ala-Gly-Pro-Ser-Asp-Met-Val-Tyr (human rhinovirus) [Skern 1994]; 0.52 mM for Thr-Arg-Pro-Ile-Ile-Thr-Thr-Ala-Gly-Pro-Ser-Asp-Met-Tyr-Val-His (human rhinovirus type 2) [Liebig 1993]
kcat in Human rhinovirus sp.: 0.00158 s-1 for TRPIITTA-p-nitroanilide [Wang 1997]
Specific activity in Human rhinovirus sp.: 8.8 µmol/min/mg (human rhinovirus type 2) [Liebig 1993]
Localisation in Human rhinovirus sp.: soluble [Liebig 1993]
Source tissue in Human rhinovirus sp.: synthesized in cells following infection by picornaviruses [Skern 1994]
Post-translational modification in Human rhinovirus sp.: proteolytic modification (the enzyme is initially synthesized in an inactive form, self-processing is prerequisite for eIF4GI cleavage) [Glaser 2003]
Variants in Human rhinovirus sp.: 134Rstop (intramolecular cleavage and cleavage of P8-P8' is completely abolished) [Sommergruber 1997]; C101S (intramolecular cleavage is reduced to 52% of that of the wild-type enzyme and cleavage of P8-P8' is reduced to 20% of that of the wild-type enzyme, cleavage of eIF4G is 75-100% of that of the wild-type enzyme) [Sommergruber 1997]; C106S (intramolecular cleavage and cleavage of P8-P8' is completely abolished) [Sommergruber 1997]; C112S (intramolecular cleavage and cleavage of P8-P8' is completely abolished, no detectable cleavage of eIF5G) [Sommergruber 1997]; C138A (intramolecular cleavage is reduced to 90% of that of the wild-type enzyme and cleavage of P8-P8' is reduced to 200% of that of the wild-type enzyme, cleavage of eIF4G is 75-100% of that of the wild-type enzyme) [Sommergruber 1997]; C52A (intramolecular cleavage and cleavage of P8-P8' is completely abolished, no detectable cleavage of eIF5G) [Sommergruber 1997]; C54A (intramolecular cleavage and cleavage of P8-P8' is completely abolished, no detectable cleavage of eIF5G) [Sommergruber 1997]; C61A (intramolecular cleavage is reduced to 54% of that of the wild-type enzyme and cleavage of P8-P8' is reduced to 40% of that of the wild-type enzyme, cleavage of eIF4G is 10-25% of that of the wild-type enzyme) [Sommergruber 1997]; D105N (intramolecular cleavage and cleavage of P8-P8' is completely abolished) [Sommergruber 1997]; D105T (intramolecular cleavage and cleavage of P8-P8' is completely abolished) [Sommergruber 1997]; D132R/R134D (intramolecular cleavage and cleavage of P8-P8' is completely abolished) [Sommergruber 1997]; D132T (intramolecular cleavage and cleavage of P8-P8' is completely abolished) [Sommergruber 1997]; D35A (intramolecular cleavage and cleavage of P8-P8' is completely abolished) [Sommergruber 1997]; D35E (intramolecular cleavage is reduced to 16% of the wild-type activity, cleavage of P8-P8' is completely abolished) [Sommergruber 1997]; D35T (intramolecular cleavage and cleavage of P8-P8' is completely abolished) [Sommergruber 1997]; DELTAG104 (intramolecular cleavage and cleavage of P8-P8' is completely abolished) [Sommergruber 1997]; DELTAG107/108 (cleavage of P8-P8' is completely abolished) [Sommergruber 1997]; F130L (intramolecular cleavage is completely abolished) [Sommergruber 1997]; F130S (intramolecular cleavage is completely abolished) [Sommergruber 1997]; F130V (intramolecular cleavage and cleavage of P8-P8' is completely abolished) [Sommergruber 1997]
Variants in Human rhinovirus sp.: F136V (intramolecular cleavage is reduced to 57% of that of the wild-type enzyme and cleavage of P8-P8' is reduced to 25% of that of the wild-type enzyme, cleavage of eIF4G is 10-25% of that of the wild-type enzyme) [Sommergruber 1997]; G115A (intramolecular cleavage and cleavage of P8-P8' is completely abolished) [Sommergruber 1997]; G115S (intramolecular cleavage and cleavage of P8-P8' is completely abolished) [Sommergruber 1997]; G118A (intramolecular cleavage and cleavage of P8-P8' is completely abolished) [Sommergruber 1997]; G118S (intramolecular cleavage and cleavage of P8-P8' is completely abolished) [Sommergruber 1997]; G123A (intramolecular cleavage is reduced to 23% of that of the wild-type enzyme and cleavage of P8-P8' is reduced to 8% of that of the wild-type enzyme, cleavage of eIF4G is less than 10% of that of the wild-type enzyme) [Sommergruber 1997]; G123A/G124A (intramolecular cleavage and cleavage of P8-P8' is completely abolished) [Sommergruber 1997]; G123S (intramolecular cleavage is reduced to 20% of that of the wild-type enzyme and cleavage of P8-P8' is reduced to 10% of that of the wild-type enzyme, cleavage of eIF4G is below 10% of that of the wild-type enzyme) [Sommergruber 1997]; G124A (intramolecular cleavage is reduced to 22% of that of the wild-type enzyme and cleavage of P8-P8' is reduced to 9% of that of the wild-type enzyme, cleavage of eIF4G is 10-25% of that of the wild-type enzyme) [Sommergruber 1997]; G124S (intramolecular cleavage is reduced to 30% of that of the wild-type enzyme and cleavage of P8-P8' is reduced to 10% of that of the wild-type enzyme, cleavage of eIF4G is 10-25% of that of the wild-type enzyme) [Sommergruber 1997]; H114G (intramolecular cleavage and cleavage of P8-P8' is completely abolished, no detectable cleavage of eIF5G) [Sommergruber 1997]; H114N (mutant enzyme does not contain Zn2+) [Sommergruber 1997]; H114N (intramolecular cleavage and cleavage of P8-P8' is completely abolished) [Sommergruber 1997]; H135stop (intramolecular cleavage and cleavage of P8-P8' is completely abolished) [Sommergruber 1997]; H18A (intramolecular cleavage and cleavage of P8-P8' is completely abolished) [Sommergruber 1997]; H18Y (intramolecular cleavage and cleavage of P8-P8' is completely abolished) [Sommergruber 1997]; K113P/H114A (intramolecular cleavage and cleavage of P8-P8' is completely abolished) [Sommergruber 1997]; L19S (cleavage of P8-P8' is reduced to 42% of the wild-type activity) [Sommergruber 1997]
Variants in Human rhinovirus sp.: L19S (intramolecular cleavage activity is reduced to 80% of that of the wild-type activity, cleavage of P8-P8' is reduced to 42% of the wild-type activity) [Sommergruber 1997]; the presence of an extensive C-terminal helix, in which Asp132, Arg134, Phe130 and Phe136 play important roles, explains why mutations in this region are generally detrimental to proteinase activity.The zinc-binding motif comprises Cys52, Cys54, Cys112 and His114. Exchange of these residues inactivates the enzyme [Sommergruber 1997]; N16A (intramolecular cleavage and cleavage of P8-P8' is completely abolished) [Sommergruber 1997]; R134Q (intramolecular cleavage and cleavage of P8-P8' is completely abolished, no cleavage of eIF4G is detected) [Sommergruber 1997]; T121Y (intramolecular cleavage and cleavage of P8-P8' is completely abolished) [Sommergruber 1997]; Y85K (intramolecular cleavage is reduced to 82% of that of the wild-type enzyme and cleavage of P8-P8' is reduced to 39% of that of the wild-type enzyme, cleavage of eIF4G is 25-50% of that of the wild-type enzyme) [Sommergruber 1997]; Y85T (intramolecular cleavage is reduced to 74% of that of the wild-type enzyme and cleavage of P8-P8' is reduced to 32% of that of the wild-type enzyme, cleavage of eIF4G is 25-50% of that of the wild-type enzyme) [Sommergruber 1997]; Y85T (intramolecular cleavage is reduced to 27% of that of the wild-type enzyme and cleavage of P8-P8' is reduced to 8% of that of the wild-type enzyme, cleavage of eIF4G is 10-25% of that of the wild-type enzyme) [Sommergruber 1997]; Y86F (intramolecular cleavage is reduced to 62% of that of the wild-type enzyme and cleavage of P8-P8' is reduced to 21% of that of the wild-type enzyme, cleavage of eIF4G is 25-50% of that of the wild-type enzyme) [Sommergruber 1997]; Y86K (intramolecular cleavage is reduced to 71% of that of the wild-type enzyme and cleavage of P8-P8' is reduced to 34% of that of the wild-type enzyme, cleavage of eIF4G is 25-50% of that of the wild-type enzyme) [Sommergruber 1997]; Y289R (inactive, substitution of 2Apro A104 can partially restore self-processing on the mutant Y289R) [Sousa 2006]; Y289R/A104C (substitution of 2Apro A104 can partially restore self-processing on the mutant Y289R) [Sousa 2006]; Y289R/A104S (substitution of 2Apro A104 can partially restore self-processing on the mutant Y289R) [Sousa 2006]
Subunits in Human rhinovirus sp.: x * 16300, SDS-PAGE [Liebig 1993]; x * 16000, SDS-PAGE [Wang 1998]
Molecular weight in Human rhinovirus sp.: 17000 Da [Skern 1994]; 30000 Da (human rhinovirus HRV 2, gel filtration) [Skern 1994]; 16300 Da (x * 16300, SDS-PAGE) [Liebig 1993]; 17000 Da (human rhinovirus type 2, gel filtration in 0.05 M Tris, 1 mM EDTA, 5 mM DTT, 5% glycerol, with 0.5 M NaCl at pH 5.9) [Liebig 1993]; 30000 Da (human rhinovirus type 2, gel filtration in 0.05 M Tris, 1 mM EDTA, 5 mM DTT, 5% glycerol, with 0.05 M NaCl at pH 8, behaving as a dimer) [Liebig 1993]; 16000 Da (x * 16000, SDS-PAGE) [Wang 1998]
pH optimum in Human rhinovirus sp.: 7-8 [Skern 1994]; 7-8.5 (broad, synthetic peptide P8-P8' as substrate) [Sommergruber 1992]; 8 (reaction with 2-aminobenzoic acid-Arg-Pro-Ile-Ile-Thr-Thr-Ala-Gly-Pro-Ser-Phe(NO2)-Ala-OH) [Sarkany 2000]
pH range in Human rhinovirus sp.: 6-9.2 (about half-maximal activity at pH 6 and 9.2, synthetic peptide P8-P8' as substrate) [Sommergruber 1992]; 7-9 (pH 7.0: about 50% of maximal activity, pH 9.0: about 35% of maximal activity, reaction with 2-aminobenzoic acid-Arg-Pro-Ile-Ile-Thr-Thr-Ala-Gly-Pro-Ser-Phe(NO2)-Ala-OH) [Sarkany 2000]
pH stability in Human rhinovirus sp.: 4-9 (20 min, room temperature, stable in this range, 50% loss of activity at pH 3 and 10.2) [Sommergruber 1992]
Storage in Human rhinovirus sp.: 0°C, extremely unstable in crude extracts with a half-life of 2 h, 20% ethanol stabilizes, 4°C, 5 mg enzyme/ml, several months [Liebig 1993]; 4°C, in 5% v/v glycerol, long-term storage [Sommergruber 1994a]
Crystal structure in Human rhinovirus sp.: crystals grown at 4°C by hanging drop vapour diffusion method [Petersen 1999]
Cloning in Human rhinovirus sp.: expressed in HeLa cells [Skern 1994]; human rhinovirus type 2 [Sommergruber 1992, Liebig 1993, Sommergruber 1994a]; expression in Escherichia coli [Sommergruber 1997]
Purification in Human rhinovirus sp.: HRV 2 [Skern 1994]; recombinant enzyme as fusion protein [Skern 1994]; partial [Sommergruber 1992]; recombinant enzyme as expressed in Escherichia coli BL21(DE3)pLysE bearing pET8c/HRV2 2A [Liebig 1993]; recombinant enzyme [Sommergruber 1994a, Sarkany 2000, Wang 1998]
Names used in Human rhinovirus sp.: 2A proteinase [Sousa 2006]; 2Apro [Sousa 2006]
Organism in Human rhinovirus sp.: serotypes 2 [Voss 1995]

References:
[Kräusslich 1988] Kräusslich, H.G.; Wimmer, E. Viral proteinases (1988), Annu. Rev. Biochem., 57, 701-754.
[Glaser 2000] Glaser, W.; Skern, T. Extremely efficient cleavage of eIF4G by picornaviral proteinases L and 2A in vitro (2000), FEBS Lett., 480, 151-155.
[Bazan 1988] Bazan, J.F.; Fletterick, R.J. Viral cysteine proteases are homologous to the trypsin-like family of serine proteases: structural and functional implications (1988), Proc. Natl. Acad. Sci. USA, 85, 7872-7876.
[Skern 1994] Skern, T.; Liebig, H.D. Picornains 2A and 3C (1994), Methods Enzymol., 244, 583-595.
[Yu 1992] Yu, S.F.; Lloyd, R. Characterization of the roles of conserved cysteine and histidine residues in poliovirus 2A protease (1992), Virology, 186, 725-735.
[Sommergruber 1992] Sommergruber, W.; Ahorn, H.; Z๖phel, A.; Maurer-Fogy, I.; Fessl, F.; Schnorrenberg, G.; Liebig, H.D.; Blaas, D.; Kuechler, E.; Skern, T. Cleavage specificity on synthetic peptide substrates of human rhinovirus 2 proteinase 2A (1992), J. Biol. Chem., 267, 22639-22644.
[Liebig 1993] Liebig, H.D.; Ziegler, E.; Yan, R.; Hartmut, K.; Klump, H.; Kowalski, H.; Blaas, D.; Sommergruber, W.; Frasel, L.; Lamphear, B.; Rhoads, R.; Kuechler, E.; Skern, T. Purification of two picornaviral 2A proteinases: interaction with eIF-4 gamma and influence on in vitro translation (1993), Biochemistry, 32, 7581-7588.
[Lamphear 1993] Lamphear, B.J.; Yan, R.; Yang, F.; Waters, D.; Liebig, H.D.; Klump, H.; Kuechler, E.; Skern, T.; Rhoads, R.E. Mapping the cleavage site in protein synthesis initiation factor eIF-4 gamma of the 2A proteases from human Coxsackievirus and rhinovirus (1993), J. Biol. Chem., 268, 19200-19203.
[Sommergruber 1994a] Sommergruber, W.; Casari, G.; Fessl, F.; Seipelt, J.; Skern, T. The 2A proteinase of human rhinovirus is a zinc containing enzyme (1994), Virology, 204, 815-818.
[Sommergruber 1994b] Sommergruber, W.; Ahorn, H.; Klump, H.; Seipelt, J.; Z๖phel, A.; Fessl, F.; Krystek, E.; Blaas, D.; Kuechler, E.; Liebig, H.D.; Skern, T. 2A Proteinases of coxsackie- and rhinovirus cleave peptides derived from eIF-4 gamma via a common recognition motif (1994), Virology, 198, 741-745.
[Voss 1995] Voss, T.; Meyer, R.; Sommergruber, W. Spectroscopic characterization of rhinoviral protease 2A: Zn is essential for the structural integrity (1995), Protein Sci., 4, 2526-2531.
[Bovee 1998] Bovee, M.L.; Lamphear, B.J.; Rhoads, R.E.; Lloyd, R.E. Direct cleavage of eIF4G by poliovirus 2A protease is inefficient in vitro (1998), Virology, 245, 241-249.
[Glaser 2003] Glaser, W.; Triendl, A.; Skern, T. The processing of eIF4GI by human rhinovirus type 2 2Apro: Relationship to self-cleavage and role of zinc (2003), J. Virol., 77, 5021-5025.
[Gradi 2003] Gradi, A.; Svitkin, Y.V.; Sommergruber, W.; Imataka, H.; Morino, S.; Skern, T.; Sonenberg, N. Human rhinovirus 2A proteinase cleavage sites in eukaryotic initiation factors (eIF) 4GI and eIF4GII are different (2003), J. Virol., 77, 5026-5029.
[Petersen 1999] Petersen, J.F.W.; Cherney, M.M.; Liebig, H.D.; Skern, T.; Kuechler, E.; James, M.N.G. The structure of the 2A proteinase from a common cold virus: a proteinase responsible for the shut-off of host-cell protein synthesis (1999), EMBO J., 18, 5463-5475.
[Sarkany 2000] Sarkany, Z.; Skern, T.; Polgar, L. Characterization of the active site thiol group of rhinovirus 2A proteinase (2000), FEBS Lett., 481, 289-292.
[Seipelt 2000] Seipelt, J.; Liebig, H.D.; Sommergruber, W.; Gerner, C.; Kuechler, E. 2A proteinase of human rhinovirus cleaves cytokeratin 8 in infected HeLa cells (2000), J. Biol. Chem., 275, 20084-20089.
[Sommergruber 1997] Sommergruber, W.; Seipelt, J.; Fessl, F.; Skern, T.; Liebig, H.D.; Casari, G. Mutational analyses support a model for the HRV2 2A proteinase (1997), Virology, 234, 203-214.
[Wang 1997] Wang, Q.M.; Sommergruber, W.; Johnson, R.B. Cleavage specificity of human rhinovirus-2 2A protease for peptide substrates (1997), Biochem. Biophys. Res. Commun., 235, 562-566.
[Wang 1998] Wang, Q.M.; Johnson, R.B.; Sommergruber, W.; Shepherd, T.A. Development of in vitro peptide substrates for human rhinovirus-14 2A protease (1998), Arch. Biochem. Biophys., 356, 12-18.
[Sousa 2006] Sousa, C.; Schmid, E.M.; Skern, T. Defining residues involved in human rhinovirus 2A proteinase substrate recognition (2006), FEBS Lett., 580, 5713-5717.